CDH1-CTNNA1-CTNNB1-PSEN1 complex
Organism: Canis lupus familiaris
Source: CORUM 5.0

Subunits:
CDH1
CTNNA1
CTNNB1
PSEN1